Target: AMT
Organism: Homo sapiens
Identifier: P48728
Protein name: Aminomethyltransferase, mitochondrial

Regulation collected from pathway and interaction resources:
- AR (Androgen receptor) regulates transcription of AMT [HTRIdb; PMID 20610535]

Intercellular roles and location: intracellular